# 6-phosphofructo-2-kinase/fructose-2,6-biphosphatase 1 complex
Organism: Mus musculus
Complex Portal accession: CPX-2039
Also called: PFK-2:FDPase-2; 6PF-2-K:Fru-2,6-P2ASE liver isozyme; PF2K-Pase1 complex
Assembly: Homodimer

Catalyzes the synthesis and degradation of fructose 2,6-bisphosphate, therefore required for both glycolysis and gluconeogenesis. Regulated in the long term at the transcriptional level but the acute response is controlled by the phosphorylation state of Ser-32.

Gene Ontology: glycolytic process (GO:0006096); 6-phosphofructo-2-kinase activity (GO:0003873); fructose-2,6-bisphosphate 2-phosphatase activity (GO:0004331); fructose 2,6-bisphosphate metabolic process (GO:0006003); 6-phosphofructo-2-kinase/fructose-2,6-biphosphatase 1 complex (GO:0043540); gluconeogenesis (GO:0006094)

Components:
Pfkfb1 (6-phosphofructo-2-kinase/fructose-2,6-bisphosphatase 1, UniProt P70266), 2 copies

EC: 2.7.1.105, 3.1.3.46
Rhea reactions: RHEA:15653, RHEA:17289
Evidence: biological system reconstruction evidence based on orthology evidence used in manual assertion (ECO:0005544)
References: PMID 15581487